Pathway: penicillin G biosynthesis
Organism: Penicillium chrysogenum (Penicillium notatum)

Class: Antibiotic biosynthesis

Sub-pathway: penicillin G from L-alpha-aminoadipate and L-cysteine and L-valine
Step 1 of 3: N-(5-amino-5-carboxypentanoyl)-L-cysteinyl-D-valine synthase, gene acvA, UniProt P19787, EC 6.3.2.26
  L-2-aminoadipate + L-valine + L-cysteine + 3 ATP + H2O => N-[(5S)-5-amino-5-carboxypentanoyl]-L-cysteinyl-D-valine + 3 AMP + 3 diphosphate + 3 H(+) [RHEA:23196] PMID:1368505, PMID:19686863, PMID:21889568, PMID:9266851, PMID:9355751
  Cofactors: pantetheine 4'-phosphate, Mg(2+)
  Location: Cytoplasm, cytosol. Vacuole membrane; Peripheral membrane protein
  Function: Nonribosomal peptide synthetase; part of the gene cluster that mediates the biosynthesis of penicillin, the world's most important antibiotic (PubMed:1368505, PubMed:21889568, PubMed:9266851). The trimodular NRPS acvA produces the tripeptide N-[(5S)-5-amino-5-carboxypentanoyl]-L-cysteinyl-D-valine (LLD-ACV or ACV) via condensation of the 3 residues L-2-aminoadipate, L-cysteine and L-valine (PubMed:19686863, PubMed:21889568, PubMed:9266851, PubMed:9355751). The precursor amino acids for penicillin biosynthesis are withdrawn from the vacuolar amino acid pool by the MFS-type transporter penV (PubMed:22777282, PubMed:8416970). Each of the constituent amino acids of the tripeptide ACV are activated as aminoacyl-adenylates with peptide bonds formed through the participation of amino acid thioester intermediates (PubMed:21889568, PubMed:9266851). The penicillin biosynthesis occurs via 3 enzymatic steps, the first corresponding to the production of the tripeptide N-[(5S)-5-amino-5-carboxypentanoyl]-L-cysteinyl-D-valine (LLD-ACV or ACV) by the NRPS acvA. The tripeptide ACV is then cyclized to isopenicillin N (IPN) by the isopenicillin N synthase ipnA that forms the beta-lactam nucleus. Finally, the alpha-aminoadipyl side chain is exchanged for phenylacetic acid by the isopenicillin N acyltransferase aatA to yield penicillin in the peroxisomal matrix (Probable) (PubMed:1368505).
  Evidence for the pathway: experimental (PMID:1368505, PMID:19686863, PMID:21889568, PMID:9266851, PMID:9355751)
Step 2 of 3: Isopenicillin N synthase, gene ipnA, UniProt P08703, EC 1.21.3.1
  N-[(5S)-5-amino-5-carboxypentanoyl]-L-cysteinyl-D-valine + O2 => isopenicillin N + 2 H2O [RHEA:22428] PMID:1368505, PMID:1369045, PMID:1588566
  Cofactors: Fe(2+)
  Location: Cytoplasm, cytosol
  Evidence for the pathway: experimental (PMID:1368505, PMID:1369045, PMID:1588566)
Step 3 of 3: Isopenicillin-N N-acyltransferase, gene aatA, UniProt P15802, EC 2.3.1.164
  isopenicillin N + phenylacetyl-CoA + H2O => penicillin G + L-2-aminoadipate + CoA + H(+) [RHEA:20720] PMID:1368505, PMID:2110531, PMID:2120195
  Location: Peroxisome matrix
  Evidence for the pathway: experimental (PMID:1368505, PMID:2110531, PMID:2120195)
